Data on one enzyme class from the literature (BRENDA)

Virus, C.; Bernhardt, R. Molecular evolution of a steroid hydroxylating cytochrome P450 using a versatile steroid detection system for screening (2008), Lipids, 43, 1133-1141.
Organisms: Priestia megaterium
Substrates and products: 11-deoxycortisol + reduced adrenodoxin + O2 -> 15beta-15,17,21-trihydroxypregn-4-ene-3,20-dione + oxidized adrenodoxin + H2O (adrenodoxin is a [2Fe-2S] ferredoxin involved in electron transfer from NADPH+ (via a reductase) to cytochrome P-450 in the adrenal gland); progesterone + reduced adrenodoxin + O2 -> 15beta-hydroxyprogesterone + oxidized adrenodoxin + H2O (adrenodoxin is a [2Fe-2S] ferredoxin involved in electron transfer from NADPH+ (via a reductase) to cytochrome P-450 in the adrenal gland)
Cofactors: adrenodoxin; NADPH
KM: 0.037 mM for 11-deoxycortisol (pH 7.4, 30°C, mutant A106T/Q189K/T399S/R409L, mutant D153V/I214F); 0.059 mM for 11-deoxycortisol (pH 7.4, 30°C, mutant A106T); 0.066 mM for 11-deoxycortisol (pH 7.4, 30°C, mutant D217V); 0.068 mM for 11-deoxycortisol (pH 7.4, 30°C, mutant A106T/R409L); 0.093 mM for 11-deoxycortisol (pH 7.4, 30°C, CYP106A2 wild-type enzyme)
Variants: A106T (kcat/Km for conversion of 11-deoxycortisol is 3.17fold higher than wild-type value, 1.43fold increase in progesterone conversion); A106T/Q189K/T399S/R409L (kcat/Km for conversion of 11-deoxycortisol is 4.3fold higher than wild-type value, 1.13fold increase in progesterone conversion); A106T/R409L (kcat/Km for conversion of 11-deoxycortisol is 3fold higher than wild-type value, 1.43fold increase in progesterone conversion); D153V/I214F (kcat/Km for conversion of 11-deoxycortisol is 2.64fold higher than wild-type value, progesterone conversion is 93% of wild-type value); D217V (kcat/Km for conversion of 11-deoxycortisol is 2.68fold higher than wild-type value, 1.18fold increase in progesterone conversion); F165I (1.25fold increase in progesterone conversion)
pH optimum: 7.4 (assay at)
Temperature optimum: 30 °C (assay at)
Cloning: CYP106A2 can be easily expressed in Escherichia coli with a high yield and can be reconstituted using the adrenal redox proteins, adrenodoxin and adrenodoxin reductase

Simgen, B.; Contzen, J.; Schwarzer, R.; Bernhardt, R.; Jung, C. Substrate binding to 15beta-hydroxylase (CYP106A2) probed by FT infrared spectroscopic studies of the iron ligand CO stretch vibration (2000), Biochem. Biophys. Res. Commun., 269, 737-742.
Organisms: Priestia megaterium
Substrates and products: 11-deoxycorticosterone + reduced adrenodoxin + O2 -> 15beta-hydroxy-11-deoxycorticosterone + oxidized adrenodoxin + H2O (deoxycorticosterone binds in the heme pocket near the iron ligand)
Cofactors: heme (deoxycorticosterone binds in the heme pocket near the iron ligand)
Metals and ions: Iron (deoxycorticosterone binds in the heme pocket near the iron ligand)
Cloning: expression in Escherichia coli BL21DE3

Lisurek, M.; Kang, M.J.; Hartmann, R.W.; Bernhardt, R. Identification of monohydroxy progesterones produced by CYP106A2 using comparative HPLC and electrospray ionisation collision-induced dissociation mass spectrometry (2004), Biochem. Biophys. Res. Commun., 319, 677-682.
Organisms: Priestia megaterium
Substrates and products: progesterone + reduced adrenodoxin + O2 -> 15beta-hydroxyprogesterone + oxidized adrenodoxin + H2O (identification of monohydroxy progesterones using comparative HPLC and electrospray ionisation collision-induced dissociation mass spectrometry. 15beta-Hydroxy-progesterone is the main product. 6beta-Hydroxyprogesterone, 11alpha-hydroxyprogesterone, and 9alpha-hydroxyprogesterone are formed at small amounts)
KM: 0.251 mM for progesterone (pH 7.4, 30°C, for determination of Km-value the formation of the product 15beta-hydroxy-progesterone is determined)
Specific activity: the Vmax values for 15beta-hydroxyprogesterone, 6beta-hydroxyprogesterone, 11alpha-hydroxyprogesterone, and 9alpha-hydroxyprogesterone are determined as 337.3, 22.3, 17.5, and 6.5 nmol product/min/nmol CYP106A2
pH optimum: 7.4 (assay at)
Temperature optimum: 30 °C (assay at)
Cloning: expression in Escherichia coli

Virus, C.; Lisurek, M.; Simgen, B.; Hannemann, F.; Bernhardt, R. Function and engineering of the 15beta-hydroxylase CYP106A2 (2006), Biochem. Soc. Trans., 34, 1215-1218.
Organisms: Priestia megaterium
Substrates and products: the specificity of hydroxylation in beta-position can be altered by the choice of the electron transfer system. Replacing the natural electron transfer partners by peroxides, the ratio of 15alpha-/15beta-hydroxylation of progesterone is increased 1.3fold; progesterone + reduced megaredoxin + O2 -> 15beta-hydroxyprogesterone + oxidized megaredoxin + H2O; testosterone + reduced adrenodoxin + O2 -> 15beta-hydroxytestosterone + oxidized adrenodoxin + H2O
Cofactors: heme
Variants: modelling of CYP106A2 and site-directed mutagenesis of the protein to check the accuracy of the computer-derived model of CYP106A2; S72A/V73I (mutant does not show a better stability in the crystallization process than the wild-type protein)
Subunits: x * 47500
Molecular weight: 47500 Da (x * 47500)
Stability: by adding the ligands imidazole and metyrapone, it is not possible to prevent CYP106A2 from degradation in the crystallization process
Storage: 4°C, 4 weeks, degradation during storage
Cloning: expression in Escherichia coli, wild type and mutant S72A/V73I, the DELTA72 mutant, which lacks the first 72 amino acids, is not expressed in Escherichia coli at a detectable amount, suggesting that the truncated mutant cannot fold properly within the bacterial cell

Goni, G.; Zöllner, A.; Lisurek, M.; Velazquez-Campoy, A.; Pinto, S.; Gomez-Moreno, C.; Hannemann, F.; Bernhardt, R.; Medina, M. Cyanobacterial electron carrier proteins as electron donors to CYP106A2 from Bacillus megaterium ATCC 13368 (2009), Biochim. Biophys. Acta, 1794, 1635-1642.
Organisms: Priestia megaterium
Substrates and products: 11-deoxycorticosterone + reduced ferredoxin + O2 -> 15beta-hydroxy-11-deoxycorticosterone + oxidized ferredoxin + H2O (ferredoxin from the cyanobacterium Anabaena PCC 7119); 11-deoxycorticosterone + reduced flavodoxin + O2 -> 15beta-hydroxy-11-deoxycorticosterone + oxidized flavodoxin + H2O (flavodoxin from the cyanobacterium Anabaena PCC 7119); deoxycorticosterone + reduced ferredoxin + O2 <=> 15beta-hydroxy-11-deoxycorticosterone + oxidized ferredoxin + H2O; deoxycorticosterone + reduced flavodoxin + O2 <=> 15beta-hydroxy-11-deoxycorticosterone + oxidized flavodoxin + H2O
KM: KM-value for the deoxicorticosterone 15beta-hydroxylase activity of recombinant BmCYP106A2 when using the NADPH/Anabaena ferredoxin electron donor system and different electron carrier proteins. Use of different AnFld mutants at positions W57, I59 and I92, which alter their aromatic and hydrophobic character, as electron donor to BmCYP106A2; 0.00314 mM for reduced ferredoxin (pH 7.4, 30°C, wild-type ferredoxin from the cyanobacterium Anabaena PCC 7119); 0.00734 mM for reduced flavodoxin (pH 7.4, 30°C, wild-type flavodoxin from the cyanobacterium Anabaena PCC 7119)
kcat: turnover-number for the deoxicorticosterone 15beta-hydroxylase activity of recombinant BmCYP106A2 when using the NADPH/Anabaena ferredoxin electron donor system and different electron carrier proteins. Use of different AnFld mutants at positions W57, I59 and I92, which alter their aromatic and hydrophobic character, as electron donor to BmCYP106A2; 1.34 s-1 for reduced flavodoxin (pH 7.4, 30°C, wild-type flavodoxin from the cyanobacterium Anabaena PCC 7119); 3.3 s-1 for reduced ferredoxin (pH 7.4, 30°C, wild-type ferredoxin from the cyanobacterium Anabaena PCC 7119)
pH optimum: 7.4 (assay at)
Temperature optimum: 30 °C (assay at)

Zehentgruber, D.; Hannemann, F.; Bleif, S.; Bernhardt, R.; Lütz, S. Towards preparative scale steroid hydroxylation with cytochrome P450 monooxygenase CYP106A2. (2010), Chembiochem, 11, 713-721.
Organisms: Priestia megaterium
Cloning: expression of the enzyme together with the electron-transfer partners bovine adrenodoxin and adrenodoxin reductase in Escherichia coli. Additionally an enzyme-coupled cofactor regeneration system was implemented by expressing alcohol dehydrogenase from Lactobacillus brevis. By studying the conversion of progesterone and testosterone, the bottlenecks of these P450-catalyzed hydroxylations are identified. Substrate transport into the cell and substrate solubility turned out to be crucial for the overall performance. Based on these investigations a new concept for CYP106A2-catalyzed steroid hydroxylations is developed by which the productivity of progesterone and testosterone conversion could be increased up to 18fold to yield an absolute productivity up to 5.5 g/L*d
Application: synthesis (efficient approach towards the preparative scale synthesis of hydroxylated steroid derivatives. Improve CYP106A2-catalyzed steroid hydroxylation towards higher productivity and quantitative product formation. Because substrate transport into the cell limits the whole-cell biotransformation, activity can be increased sixfold by using membrane-free crude cell as biocatalyst)

Lisurek, M.; Simgen, B.; Antes, I.; Bernhardt, R. Theoretical and experimental evaluation of a CYP106A2 low homology model and production of mutants with changed activity and selectivity of hydroxylation (2008), Chembiochem, 16, 1439-1449.
Organisms: Priestia megaterium
Substrates and products: 11-deoxycorticosterone + reduced adrenodoxin + O2 -> 15beta-hydroxy-11-deoxycorticosterone + oxidized adrenodoxin + H2O (adrenodoxin is a [2Fe-2S] ferredoxin involved in electron transfer from NADPH+ (via a reductase) to cytochrome P-450 in the adrenal gland, 15beta-hydroxy-deoxycorticosterone is the only product that is observed, both in the case of wild-type CYP106A2 and all the mutants (except T396R)); progesterone + reduced adrenodoxin + O2 -> 15beta-hydroxy-progesterone + oxidized adrenodoxin + H2O (adrenodoxin is a [2Fe-2S] ferredoxin involved in electron transfer from NADPH+ (via a reductase) to cytochrome P-450 in the adrenal gland, 15beta-hydroxy-progesterone is the main product of wild-type enzyme and all mutants. In order to gain insights into the structure and function of CYP106A2, whose crystal structure is unknown, a homology model has been created. The substrate progesterone is then docked into the active site to predict which residues might affect substrate binding. The model is substantiated by using a combination of theoretical and experimental investigations)
KM: 0.0007 mM for progesterone (pH 7.4, 30°C, mutant K27R/I71T/I215T); 0.0009 mM for progesterone (pH 7.4, 30°C, mutant I86T); 0.001 mM for progesterone (pH 7.4, 30°C, mutant E90V/D185G); 0.0012 mM for deoxycorticosterone (pH 7.4, 30°C, mutant I86T); 0.0015 mM for progesterone (pH 7.4, 30°C, wild-type enzyme); 0.0015 mM for deoxycorticosterone (pH 7.4, 30°C, wild-type enzyme); 0.0019 mM for deoxycorticosterone (pH 7.4, 30°C, mutant E90V/D185G); 0.0024 mM for progesterone (pH 7.4, 30°C, mutant A395L); 0.0024 mM for deoxycorticosterone (pH 7.4, 30°C, mutant K27R/I71T/I215T); 0.0042 mM for deoxycorticosterone (pH 7.4, 30°C, mutant A395L); 0.0043 mM for progesterone (pH 7.4, 30°C, mutant S394I); 0.0046 mM for deoxycorticosterone (pH 7.4, 30°C, mutant G397P); 0.0047 mM for deoxycorticosterone (pH 7.4, 30°C, mutant S394I); 0.0049 mM for progesterone (pH 7.4, 30°C, mutant Q398S); 0.005 mM for progesterone (pH 7.4, 30°C, mutant G397P); 0.0056 mM for deoxycorticosterone (pH 7.4, 30°C, mutant Q398S)
Variants: A395L (Vmax/Km for progesterone is 2fold lower than wild-type value); E90V/D185G (Vmax/Km for progesterone is 1.3fold higher than wild-type value); G397P (the mutant exhibits 2% of the wild-type activity, Vmax/Km for progesterone is 51.7fold lower than wild-type value); I86T (Vmax/Km for progesterone is 2fold higher than wild-type value); K27R/I71T/I215T (Vmax/Km for progesterone is 2.5fold higher than wild-type value); Q398S (Vmax/Km for progesterone is 5fold lower than wild-type value); S394I (Vmax/Km for progesterone is 7.5fold lower than wild-type value); T396R (mutant does not produce any hydroxylated product up to an adrenodoxin concentration of 0.1 mM)
pH optimum: 7.4 (assay at)
Temperature optimum: 30 °C (assay at)
Cloning: expression in Escherichia coli

Berg, A.; Gustafsson, J.A.; Ingelman-Sundberg, M. Characterization of a cytochrome P-450-dependent steroid hydroxylase system present in Bacillus megaterium (1976), J. Biol. Chem., 251, 2831-2838.
Organisms: Priestia megaterium
Substrates and products: 11-deoxycorticosterone + reduced megaredoxin + O2 -> 15beta-hydroxy-11-deoxycorticosterone + oxidized megaredoxin + H2O (megaredoxin is an iron-sulfur protein of Bacillus megaterium, megaredoxin has an apparent sulfur to iron ratio of 0.98); 17alpha-hydroxyprogesterone + reduced megaredoxin + O2 -> (15beta,17alpha)-15,17-dihydroxyprogesterone + oxidized megaredoxin + H2O (megaredoxin is an iron-sulfur protein of Bacillus megaterium, megaredoxin has an apparent sulfur to iron ratio of 0.98); 20alpha-dihydroprogesterone + reduced megaredoxin + O2 -> (15beta,20alpha)-15-hydroxy-20-dihydroprogesterone + oxidized megaredoxin + H2O (megaredoxin is an iron-sulfur protein of Bacillus megaterium, megaredoxin has an apparent sulfur to iron ratio of 0.98); 4-androstene-3,17-dione + reduced megaredoxin + O2 -> 15beta-hydroxyandrostene-3,17-dione + oxidized megaredoxin + H2O (megaredoxin is an iron-sulfur protein of Bacillus megaterium, megaredoxin has an apparent sulfur to iron ratio of 0.98); corticosterone + reduced megaredoxin + O2 -> 15beta-hydroxycorticosterone + oxidized megaredoxin + H2O (megaredoxin is an iron-sulfur protein of Bacillus megaterium, preferred substrate, megaredoxin has an apparent sulfur to iron ratio of 0.98); hydroxylates a variety of 3-oxo-DELTA4-steroids in position 15beta in the presence of NADPH and O2. Ring A-reduced, aromatic, and 3beta-hydroxy-DELTA4-steroids do not serve as substrates; progesterone + reduced megaredoxin + O2 -> 15beta-hydroxyprogesterone + oxidized megaredoxin + H2O (megaredoxin is an iron-sulfur protein of Bacillus megaterium, megaredoxin has an apparent sulfur to iron ratio of 0.98); testosterone + reduced megaredoxin + O2 -> 15beta-hydroxytestosterone + oxidized megaredoxin + H2O (megaredoxin is an iron-sulfur protein of Bacillus megaterium, megaredoxin has an apparent sulfur to iron ratio of 0.98)
Cofactors: cytochrome P450meg (it is possible to resolve the hydroxylase system into three proteins: a strictly NADPH-dependent FMN-containing flavoprotein (megaredoxin reductase), an iron-sulfur protein (megaredoxin), and cytochrome P-450 (P-450meg). The activity of the 15beta-hydroxylase system is fully reconstituted upon combination of these three proteins and addition of NADPH. Megaredoxin has an apparent sulfur to iron ratio of 0.98 and shows g-signals at 1.90, 1.93, and 2.06 when analyzed by electron paramagnetic resonance spectroscopy); heme (the heme content of cytochrome P-450meg is 0.94 nmol of heme per nmol of cytochrome P-450)
Activators (+): heme (the heme content of cytochrome P-450meg is 0.94 nmol of heme per nmol of cytochrome P-450); Iron (it is possible to resolve the hydroxylase system into three proteins: a strictly NADPH-dependent FMN-containing flavoprotein (megaredoxin reductase), an iron-sulfur protein (megaredoxin), and cytochrome P-450 (P-450meg). The activity of the 15beta-hydroxylase system is fully reconstituted upon combination of these three proteins and addition of NADPH. Megaredoxin has an apparent sulfur to iron ratio of 0.98 and shows g-signals at 1.90, 1.93, and 2.06 when analyzed by electron paramagnetic resonance spectroscopy)
Inhibitors (-): 11beta-hydroxyprogesterone; 16alpha-hydroxyprogesterone; 17alpha,21-dihydroxyprogesterone; 17alpha-hydroxyprogesterone; 19-norandrostenedione; 19-nortestosterone; 20alpha-dihydroprogesterone; deoxycorticosterone
Ki: 0.05 mM for 16alpha-hydroxyprogesterone (22°C); 0.05 mM for 20alpha-dihydroprogesterone (22°C); 0.055 mM for 17alpha-hydroxyprogesterone (22°C); 0.07 mM for 11beta-hydroxyprogesterone (22°C); 0.07 mM for 19-norandrostenedione (22°C); 0.11 mM for deoxycorticosterone (22°C); 0.14 mM for 17alpha,21-dihydroxyprogesterone (22°C); 0.16 mM for 19-nortestosterone (22°C)
KM: 0.06 mM for deoxycorticosterone (22°C); 0.095 mM for corticosterone (22°C); 0.143 mM for progesterone (22°C); 0.45 mM for 20alpha-dihydroprogesterone (22°C); 0.56 mM for 17alpha-hydroxyprogesterone (22°C); 0.625 mM for 4-androstene-3,17-dione (22°C); 1.11 mM for testosterone (22°C)
Molecular weight: 40000 Da (sucrose density gradient centrifugation)
Temperature optimum: 22 °C (assay at)
Purification: it is possible to resolve the hydroxylase system into three proteins: a strictly NADPH-dependent FMN-containing flavoprotein (megaredoxin reductase), an iron-sulfur protein (megaredoxin), and cytochrome P-450 (P-450meg). The activity of the 15beta-hydroxylase system is fully reconstituted upon combination of these three proteins and addition of NADPH. Megaredoxin has an apparent sulfur to iron ratio of 0.98 and shows g-signals at 1.90, 1.93, and 2.06 when analyzed by electron paramagnetic resonance spectroscopy

Berg, A.; Ingelman-Sundberg, M.; Gustafsson, M. Purification and characterization of cytochrome P-450meg (1979), J. Biol. Chem., 254, 5264-5271.
Organisms: Priestia megaterium
Substrates and products: progesterone + reduced ferredoxin + O2 -> 15beta-hydroxy-progesterone + oxidized ferredoxin + H2O (Bacillus megaterium ferredoxin may be replaced by adrenal ferredoxin)
Cofactors: NADPH
Activators (+): phosphatidylcholine (stimulates)
Specific activity: 0.0008 µmol/min/mg
Subunits: x * 52000, SDS-PAGE
Molecular weight: 52000 Da (x * 52000, SDS-PAGE)
pH optimum: 7.4 (assay at)
Temperature optimum: 22 °C (assay at)
pI: 4.9 (isoelectric focusing)
Purification: the purification procedure includes chromatography on DEAE-cellulose, Ultrogel ACA-54, DEAE-Sepharose, octyl-Sepharose, and hydroxyapatite

Ruijssenaars, H.J.; Sperling, E.M.; Wiegerinck, P.H.; Brands, F.T.; Wery, J.; de Bont, J.A. Testosterone 15beta-hydroxylation by solvent tolerant Pseudomonas putida S12 (2007), J. Biotechnol., 131, 205-208.
Organisms: Priestia megaterium
Substrates and products: testosterone + reduced acceptor + O2 -> 15beta-hydroxytestosterone + oxidized acceptor + H2O (the major product is identified as 15beta-hydroxytestosterone. 6beta-Hydroxytestosterone and androst-4-ene-3,17-dione are present as minor products)
Variants: T248V (specificity for 15beta-hydroxylation is improved)
Cloning: a steroid 15beta-hydroxylating whole-cell solvent tolerant biocatalyst is constructed by expressing the Bacillus megaterium steroid hydroxylase CYP106A2 in the solvent tolerant Pseudomonas putida S12
Application: synthesis (a steroid 15beta-hydroxylating whole-cell solvent tolerant biocatalyst is constructed by expressing the Bacillus megaterium steroid hydroxylase CYP106A2 in the solvent tolerant Pseudomonas putida S12. Testosterone hydroxylation is improved by a factor 16 by co-expressing Fer, a putative Fe-S protein from Bacillus subtilis. The specificity for 15beta-hydroxylation is improved by mutating threonine residue 248 of CYP106A2 into valine. These insights provide the basis for an optimized whole-cell steroid-hydroxylating biocatalyst that can be applied with an organic solvent phase)

Rauschenbach, R.; Isernhagen, M.; Noeske-Jungblut, C.; Boidol, W.; Siewert, G. Cloning sequencing and expression of the gene for cytochrome P450meg, the steroid-15 beta-monooxygenase from Bacillus megaterium ATCC 13368 (1993), Mol. Gen. Genet., 241, 170-176.
Organisms: Priestia megaterium
Substrates and products: 6alpha-fluoro-16alpha-methyl-deoxycorticosterone + reduced ferredoxin + O2 -> 15beta-hydroxy-6alpha-fluoro-16alpha-methyl-deoxycorticosterone + oxidized ferredoxin + H2O
Cloning: expressed in Escherichia coli and Bacillus subtilis. No hydroxylation is found with protein extracts from recombinant Escherichia coli strains since cytochrome P450meg needs additional electron transfer proteins for enzymatic activity, which are missing in Escherichia coli. Bacillus subtilis, in contrast to Escherichia coli, contains an electron transfer system capable of supporting the activity of cytochrome P450meg

Bleif, S.; Hannemann, F.; Lisurek, M.; Von Kries, J.; Zapp, J.; Dietzen, M.; Antes, I.; Bernhardt, R. Identification of CYP106A2 as a regioselective allylic bacterial diterpene hydroxylase (2011), ChemBioChem, 12, 576-582.
Organisms: Priestia megaterium, Priestia megaterium ATCC 13368
Natural substrates and products: CYP106A2 catalyzes hydroxylations of a variety of 3-oxo-D4-steroids such as progesterone and deoxycorticosterone, mainly in the 15beta-position. The diterpene resin acid abietic acid is a substrate, that is converted to 12alpha- and 12beta-hydroxyabietic acid, catalytic site binding structure, homology modelling, overview [Priestia megaterium, Priestia megaterium ATCC 13368]
Substrates and products: high-throughput substrate screening and binding affinities, substrate docking, overview [Priestia megaterium, Priestia megaterium ATCC 13368]
Variants: construction of a CYP106A2 knockout strain [Priestia megaterium]

Bleif, S.; Hannemann, F.; Zapp, J.; Hartmann, D.; Jauch, J.; Bernhardt, R. A new Bacillus megaterium whole-cell catalyst for the hydroxylation of the pentacyclic triterpene 11-keto-beta-boswellic acid (KBA) based on a recombinant cytochrome P450 system (2012), Appl. Microbiol. Biotechnol., 93, 1135-1146.
Organisms: Priestia megaterium, Priestia megaterium ATCC 13368
Substrates and products: 11-oxo-beta-boswellic acid + reduced ferredoxin + O2 -> (3alpha,15beta)-3,15-dihydroxy-11-oxours-12-en-24-oic acid + H2O (a pentacyclic triterpene, 15beta-hydroxylation) [Priestia megaterium, Priestia megaterium ATCC 13368]; abietic acid + reduced ferredoxin + O2 -> ? (a pentacyclic triterpene) [Priestia megaterium, Priestia megaterium ATCC 13368]; CYP106A2 from hydroxylates a variety of 3-oxo-DELTA4 steroids and catalyzes a one-step regioselective allylic hydroxylation of the diterpene abietic acid [Priestia megaterium, Priestia megaterium ATCC 13368]
Cofactors: cytochrome P450 [Priestia megaterium]; Ferredoxin [Priestia megaterium]
Metals and ions: Fe2+ (a cytochrome P450 enzyme) [Priestia megaterium]
Variants: recombinant reconstitution of the whole cell conversion of 11-keto-beta-boswellic acid in Bacillus megaterium strain MS941 by coexpression of heterologous redox chain of the P450, bovine adrenodoxin reductase, and bovine adrenodoxin, as well as a a NADPH-regenerating system [Priestia megaterium]
pH optimum: 7.4 (assay at) [Priestia megaterium]
Temperature optimum: 30 °C (assay at) [Priestia megaterium]
Cloning: recombinant expression of CYP106A2 by protoplast transformation is only successfully in the plasmid-less Bacillus megaterium strain MS941, not in strain ATCC 13368, coexpression of heterologous redox chain of the P450, bovine adrenodoxin reductase, and bovine adrenodoxin [Priestia megaterium]

Schumacher, S.D.; Hannemann, F.; Teese, M.G.; Bernhardt, R.; Jose, J. Autodisplay of functional CYP106A2 in Escherichia coli (2012), J. Biotechnol., 161, 104-112.
Organisms: Priestia megaterium
Substrates and products: 11-deoxycorticosterone + reduced adrenodoxin + O2 -> 15beta-hydroxy-11-deoxycorticosterone + oxidized adrenodoxin + H2O; abietic acid + reduced adrenodoxin + O2 -> 12-hydroxyabietic acid + oxidized adrenodoxin + H2O; imipramine + reduced adrenodoxin + O2 -> desipramine + oxidized adrenodoxin + H2O; enzyme reaction is coupled to NADPH oxidation, overview
Cofactors: adrenodoxin (dependent on); cytochrome P450; heme
Metals and ions: Fe2+ (a adrenodoxin, heme, and cytochrome P450 containing enzyme)
pH optimum: 7.4 (assay at)
Temperature optimum: 37 °C (assay at)
Cloning: functional expression of CYP106A2 in Escherichia coli strain BL21 from plasmid pET-CYP13 on the outer membrane with exposure on the surface without the external addition of the heme group but absolutely requiring the coexpression of TolC channel protein JW5503, because Escherichia coli uses a TolC-dependent mechanism to export heme into the growth media, where it can be scavenged by a surface-displayed apoenzyme

Kiss, F.M.; Schmitz, D.; Zapp, J.; Dier, T.K.; Volmer, D.A.; Bernhardt, R. Comparison of CYP106A1 and CYP106A2 from Bacillus megaterium - identification of a novel 11-oxidase activity (2015), Appl. Microbiol. Biotechnol., 99, 8495-8514 .
Organisms: Priestia megaterium
Substrates and products: 11-deoxycorticosterone + reduced adrenodoxin + O2 -> 15beta-hydroxy-11-deoxycorticosterone + 7beta,15beta-dihydroxy-11-deoxycorticosterone + oxidized adrenodoxin + H2O; 11-deoxycortisol + reduced adrenodoxin + O2 -> 15beta-hydroxy-11-deoxycortisol + oxidized adrenodoxin + H2O; 11beta-hydroxy-4-androstene-3,17-dione + reduced adrenodoxin + O2 -> ? + oxidized adrenodoxin + H2O; 17alpha-methyltestosterone + reduced adrenodoxin + O2 -> ? + oxidized adrenodoxin + H2O; 19-nortestosterone + reduced adrenodoxin + O2 -> ? + oxidized adrenodoxin + H2O; 4-androstene-3,17-dione + reduced adrenodoxin + O2 -> 15beta-hydroxyandrostene-3,17-dione + oxidized adrenodoxin + H2O; corticosterone + reduced adrenodoxin + O2 -> 15beta-hydroxycorticosterone + oxidized adrenodoxin + H2O; cortisone + reduced adrenodoxin + O2 -> 15beta-hydroxycortisone + oxidized adrenodoxin + H2O; dexamethasone + reduced adrenodoxin + O2 -> ? + oxidized adrenodoxin + H2O; enzyme produces hydroxylated metabolites at positions 6beta, 7beta, 9alpha, and 15beta and shows additionally 11-oxidase activity. No substrates: beta-estradiol, estrone, adrenosterone, and 19-hydroxyandrostenedione; enzyme produces hydroxylated metabolites at positions 6beta, 7beta, 9alpha,and 15beta and shows additionally 11-oxidase activity. No substrates: beta-estradiol, estrone, adrenosterone, and 19-hydroxyandrostenedione; prednisolone + reduced adrenodoxin + O2 -> ? + oxidized adrenodoxin + H2O; prednisone + reduced adrenodoxin + O2 -> ? + oxidized adrenodoxin + H2O; testosterone + reduced adrenodoxin + O2 -> 15beta-hydroxytestosterone + oxidized adrenodoxin + H2O
Cofactors: heme (steroids beta-estradiol, estrone, pregnenolone and 17alpha-hydroxypregnenolone, do not shift the heme iron into the high-spin form)
Cloning: expression in Escherichia coli

Janocha, S.; Carius, Y.; Hutter, M.; Lancaster, C.R.; Bernhardt, R. Crystal structure of CYP106A2 in substrate-free and substrate-bound form (2016), ChemBioChem, 17, 852-860 .
Organisms: Priestia megaterium
Substrates and products: abietic acid + reduced adrenodoxin + O2 -> ? + oxidized adrenodoxin + H2O (binding of abietic acid results in a type II difference spectrum typical for nitrogenous inhibitors); dehydroabietic acid + reduced adrenodoxin + O2 -> ? + oxidized adrenodoxin + H2O; isopimaric acid + reduced adrenodoxin + O2 -> ? + oxidized adrenodoxin + H2O
Cofactors: heme (presence of dehydroabietic acid does not induce a high-spin shift of the enzyme)
Crystal structure: substrate-free enzyme to 1.8 A resolution, cocrystallization of CYP106A2 with abietic acid reveals bending of the heme cofactor when abietic acid is bound in the active site

Kim, K.H.; Lee, C.W.; Dangi, B.; Park, S.H.; Park, H.; Oh, T.J.; Lee, J.H. Crystal structure and functional characterization of a cytochrome P450 (BaCYP106A2) from Bacillus sp. PAMC 23377 (2017), J. Microbiol. Biotechnol., 27, 1472-1482 .
Organisms: Bacillus sp. PAMC 23377
Substrates and products: 4-androstene-3,17-dione + reduced ferredoxin + O2 -> 15beta-hydroxyandrost-4-en-3,17-dione + oxidized ferredoxin + H2O (Kd value of androstenedione is 0.387 mM); nandrolone + reduced ferredoxin + O2 -> ? + oxidized ferredoxin + H2O
Subunits: x * 48000, SDS-PAGE
Crystal structure: to 2.7 A resolution. The alpha8ยalpha9 loop region is intrinsically mobile and might be important for initial ligand binding
Cloning: expression in Escherichia coli

Schmitz, D.; Zapp, J.; Bernhardt, R. Steroid conversion with CYP106A2 - production of pharmaceutically interesting DHEA metabolites (2014), Microb. Cell Fact., 13, 81 .
Organisms: Priestia megaterium
Substrates and products: dehydroepiandrosterone + reduced adrenodoxin + O2 -> 7beta-hydroxy-dehydroepiandrosterone + oxidized adrenodoxin + H2O; dexamethasone + reduced adrenodoxin + O2 -> ? + oxidized adrenodoxin + H2O; digitoxigenin + reduced adrenodoxin + O2 -> ? + oxidized adrenodoxin + H2O; the 3-oxo-DELTA4 moiety is not crucial for steroid conversion with CYP106A2. No substrates: estrone, estradiol, stigmasterol, and cholesterol; prednisone + reduced adrenodoxin + O2 -> ? + oxidized adrenodoxin + H2O; pregnenolone + reduced adrenodoxin + O2 -> 7beta-hydroxy-pregnenolone + oxidized adrenodoxin + H2O
Cloning: exression in Bacillus megaterium
Application: synthesis (an overexpressing Bacillus megaterium strain produces up to 115 mg/l/h 7beta-hydroxydehydroepiandrosterone in whole-cell conversions)

Nikolaus, J.; Nguyen, K.T.; Virus, C.; Riehm, J.L.; Hutter, M.; Bernhardt, R. Engineering of CYP106A2 for steroid 9alpha- and 6beta-hydroxylation (2017), Steroids, 120, 41-48 .
Organisms: Priestia megaterium
Substrates and products: progesterone + reduced adrenodoxin + O2 -> 15beta-hydroxy-progesterone + 11alpha-hydroxy-progesterone + oxidized adrenodoxin + H2O
Variants: A243S (mutant engineered for steroid 9alpha- and 6beta-hydroxylation, 10fold increase in the selectivity towards 6alpha-hydroxylation of progesterone. Mutant produces 3.4% 15beta-hydroxy-progesterone plus 4.6% 11alpha-hydroxy-progesterone plus 2.4% 9alpha-hydroxy-progesterone plus 82.7% 6beta-hydroxy-progesterone); F165L/A395E/G397V (mutant engineered for steroid 9alpha- and 6beta-hydroxylation, 10fold increase in the selectivity towards progesterone 9lpha-hydroxylation. Mutant produces 11.3% 15beta-hydroxy-progesterone plus 17.2% 11alpha-hydroxy-progesterone plus 59.7% 9alpha-hydroxy-progesterone plus 6.8% 6beta-hydroxy-progesterone)

Enzyme: EC 1.14.15.8: steroid 15beta-monooxygenase.
Synonyms: 15beta-hydroxylase, 15beta-hydroxylase CYP106A2, BmCYP106A2, CYP106A2, cytochrome P-450meg, cytochrome P450meg, steroid-15-beta-monooxygenase
Virus 2008, Protein: cyp106A2 (Q06069) (ATCC 13368)
Virus 2008, Names used: CYP106A2
Simgen 2000, Protein: cyp106A2 (Q06069) (ATCC 13368)
Simgen 2000, Names used: CYP106A2; cytochrome P450meg
Lisurek 2004, Protein: cyp106A2 (Q06069) (ATCC 13368, recombinantly expressed in Escherichia coli)
Lisurek 2004, Names used: CYP106A2
Virus 2006, Protein: cyp106A2 (Q06069) (ATCC 13368)
Virus 2006, Names used: 15beta-hydroxylase; CYP106A2
Goni 2009, Protein: cyp106A2 (Q06069) (ATCC 13368, recombinant enzyme)
Goni 2009, Names used: BmCYP106A2
Zehentgruber 2010, Protein: cyp106A2 (Q06069) (ATCC 13368)
Zehentgruber 2010, Names used: 15beta-hydroxylase CYP106A2; CYP106A2
Lisurek 2008, Protein: cyp106A2 (Q06069) (ATCC 13368)
Lisurek 2008, Names used: CYP106A2
Berg 1976, Protein: ATCC 13368
Berg 1976, Names used: cytochrome P-450meg
Berg 1979, Protein: cyp106A2 (Q06069) (ATCC 13368)
Berg 1979, Names used: cytochrome P-450meg
Rauschenbach 1993, Protein: cyp106A2 (Q06069) (ATCC 13368)
Rauschenbach 1993, Names used: cytochrome P450meg; steroid-15-beta-monooxygenase
Bleif 2011, Protein: cyp106A2 (Q06069) [Priestia megaterium, Priestia megaterium ATCC 13368]
Bleif 2011, Names used: CYP106A2 [Priestia megaterium]
Bleif 2012, Names used: CYP106A2 [Priestia megaterium]
Schumacher 2012, Names used: CYP106A2
Kiss 2015, Protein: cyp106A2 (Q06069) (cyp106A2 (Q06069): isoform Cyp106A2)
Kiss 2015, Names used: Cyp106A1; CYP106A2
Janocha 2016, Protein: cyp106A2 (Q06069) (isoform Cyp106A2)
Kim 2017, Names used: CYP106A2
Schmitz 2014, Protein: cyp106A2 (Q06069) (isoform Cyp106A2)
Nikolaus 2017, Protein: cyp106A2 (Q06069) (isoform Cyp106A2)